Pathway figure: Novel Characterization of Constipation Phenotypes in ICR Mice Orally Administrated with Polystyrene Microplastics
Paper: Novel Characterization of Constipation Phenotypes in ICR Mice Orally Administrated with Polystyrene Microplastics. Yun Ju Choi, et al. Int J Mol Sci. 2021 Jun;22(11):5845. PMC8198713, F12
Automatic matches of the figure's words to Homo sapiens gene names (unchecked): MUC2, AQP3, AQP8, CFTR
Automatic matches of the figure's words to Mus musculus gene names (unchecked): Mp, Ps, Muc2, Kif4, Aqp3, Aqp8, Cftr, H20

Caption: Suggested mechanism of MP-induced constipation in ICR mice. In this scheme, the internalization of PS-MP is thought to be affected by the mAChRs downstream signaling pathway through the regulation of PKC, MAPK and NF-κB. Finally, the activated NF-κB translocate into the nucleus and inhibits the expression of mucin, AQP and chloride ion channel genes.
